Candidate Homo sapiens genes, from OCR of the figure and alias matching: EIF4EBP1, BAX, BBC3, TP53, AKT2, AKT1, AKT3

Caption: Schematic presentation of mechanisms of gartanin’s action in induction of autophagy and apoptosis. (1) Gartanin activates AMPK α and inhibits AKT activation, which causes down-regulation of p70S6 and 4E-BP1 leading to autophagy; (2) Gartanin down-regulates Bcl-2 and up-regulates p53, PUMA and Bax, which results in activation of Caspase-3 and PARP cleavages to induce apoptosis.
Paper: The effect of gartanin, a naturally- occurring xanthone in mangosteen juice, on the mTOR pathway, autophagy, apoptosis and the growth of human urinary bladder cancer cell Lines. Zhongbo Liu, et al. Nutr Cancer. ;65(0 1):68-77. PMC3671488, F6
Pathway figure: Schematic presentation of mechanisms of gartanin’s action in induction of autophagy and apoptosis
